# SHOC1-SPO16-TEX11, meiotic recombination facilitating complex
Organism: Homo sapiens
Complex Portal accession: CPX-26719
Also called: ZIP2-ZIP4-SPO16 complex; Mammalian ZZS complex
Assembly: Heterotrimer

Plays a key role in facilitating meiotic recombination by binding and stabilizing early recombination intermediates. Required for the elongation of the synaptonemal complex (CPX-2461). Loss-of-function mutations result in defects in the formation of crossovers and the synaptonemal complex, leading to zipper-like structures between homologous pairs and causing meiotic arrest, chromosome mis-segregation, and infertility.

Properties: SPO16's interaction with SHOC1's XPF-like domain, forming a catalytically inactive XPF-ERCC1-like complex (CPX-478) which recognizes DNA structures and promotes the formation of crossovers.

Gene Ontology: recombination nodule (GO:0005713); homologous chromosome pairing at meiosis (GO:0007129); resolution of meiotic recombination intermediates (GO:0000712); recombination hotspot binding (GO:0010844); D-loop DNA binding (GO:0062037); meiotic DNA double-strand break formation (GO:0042138)

Components:
- C1orf146 (Protein SPO16 homolog, UniProt Q5VVC0), 1 copy
- SHOC1 (Protein shortage in chiasmata 1 ortholog, UniProt Q5VXU9), 1 copy
- TEX11 (Testis-expressed protein 11, UniProt Q8IYF3), 1 copy

Disease: Spermatogenic failure, X-linked, 2 (SPGFX2; [309120]): An infertility disorder caused by spermatogenesis defects. It is characterized by mixed testicular atrophy and azoospermia with meiotic arrest.; Spermatogenic failure 75 (SPGF75; [619949]): An autosomal recessive disorder characterized by male infertility due to non-obstructive azoospermia resulting from maturation arrest at the spermatocyte stage.
Evidence: biological system reconstruction evidence based on inference from background scientific knowledge used in manual assertion (ECO:0005547)
References: PMID 36440627, PMID 30746471, PMID 40374915